ModelSEED biochemistry: compounds

CPD-10072 (cpd22542): formula C10H17O3, charge -1, mass 186.0; SMILES C=C(C)[C@H](CO)CCC(C)C(=O)[O-]; InChIKey QJXGZJIBSSFJPK-GKAPJAKFSA-M; synonyms (5S)-6-hydroxy-5-isopropenyl-2-methylhexanoate; MetaCyc CPD-10072; reaction: H2O + (3S,6S)-6-Isopropenyl-3-methyl-2-oxo-oxepanone => H+ + CPD-10072 (rxn25564)
afrormosin-7-O-glucoside-6''-O-malonate (cpd22545): formula C26H25O13, charge -1, mass 546.0; SMILES COc1ccc(-c2coc3cc(OC4OC(COC(=O)CC(=O)[O-])C(O)C(O)C4O)c(OC)cc3c2=O)cc1; InChIKey HOWDEROVXAADRI-UHFFFAOYSA-M; MetaCyc CPD-10081; reaction: H2O + afrormosin-7-O-glucoside-6''-O-malonate => H+ + Malonate + afrormosin-7-O-glucoside (rxn25568)
2-methyl-cyclohexanol (cpd22548): formula C7H14O, charge 0, mass 114.0; SMILES CC1CCCCC1O; InChIKey NDVWOBYBJYUSMF-UHFFFAOYSA-N; MetaCyc CPD-10085
3-methyl-cyclohexanol (cpd22549): formula C7H14O, charge 0, mass 114.0; SMILES CC1CCCC(O)C1; InChIKey HTSABYAWKQAHBT-UHFFFAOYSA-N; MetaCyc CPD-10086
2-ethyl-cyclohexanol (cpd22550): formula C8H16O, charge 0, mass 128.0; SMILES CCC1CCCCC1O; InChIKey CFYUBZHJDXXXQE-UHFFFAOYSA-N; MetaCyc CPD-10087
3,5,5-trimethylcyclohex-2-en-1-ol (cpd22551): formula C9H16O, charge 0, mass 140.0; SMILES CC1=CC(O)CC(C)(C)C1; InChIKey LDRWAWZXDDBHTG-UHFFFAOYSA-N; MetaCyc CPD-10089
2-bromo-1-(4-nitrophenyl)ethanone (cpd22552): formula C8H6BrNO3, charge 0, mass 244.0; SMILES O=C(CBr)c1ccc([N+](=O)[O-])cc1; InChIKey MBUPVGIGAMCMBT-UHFFFAOYSA-N; synonyms 2-bromo-4'-nitroacetophenone; 4-nitrophenacyl bromide; alpha-bromo-p-nitroacetophenone; p-nitrophenacyl bromide; MetaCyc CPD-10092
1-methylcyclohexene oxide (cpd22554): formula C7H12O, charge 0, mass 112.0; SMILES CC12CCCCC1O2; InChIKey FIEKVYPYFQSFTP-UHFFFAOYSA-N; MetaCyc CPD-10094
cyclohexene oxide (cpd22555): formula C6H10O, charge 0, mass 98.0; SMILES C1CCC2OC2C1; InChIKey ZWAJLVLEBYIOTI-UHFFFAOYSA-N; synonyms cyclohexene-1-oxide; MetaCyc CPD-10095
indan, epoxide (cpd22556): formula C9H8O, charge 0, mass 132.0; SMILES c1ccc2c(c1)CC1OC21; InChIKey UKGCFMYYDATGNN-UHFFFAOYSA-N; synonyms indene oxide; indene-1,2-oxide; MetaCyc CPD-10096
2-ethylvaleramide (cpd22557): formula C8H17NO, charge 0, mass 143.0; SMILES CCCC(CCC)C(N)=O; InChIKey OMOMUFTZPTXCHP-UHFFFAOYSA-N; synonyms depamide; diprozin; valpromide; MetaCyc CPD-10097
hexamide (cpd22558): formula C6H13NO, charge 0, mass 115.0; SMILES CCCCCC(N)=O; InChIKey ALBYIUDWACNRRB-UHFFFAOYSA-N; synonyms hexanamide; hexylamide; MetaCyc CPD-10099
(4S,7R)-7-isopropyl-4-methyloxepan-2-one (cpd22561): formula C10H18O2, charge 0, mass 170.0; SMILES CC(C)[C@H]1CC[C@H](C)CC(=O)O1; InChIKey GGAXPLCKKANQED-DTWKUNHWSA-N; synonyms (3S,6R)-6-hydroxy-3,7-dimethyloctanoic acid lactone; (4S,7R)-4-methyl-7-(propan-2-yl)oxepan-2-one; (4S-trans)-7-isopropyl-4-methyloxepan-2-one; MetaCyc CPD-10108; ChEBI 138383; reaction: NADPH + O2 + H+ + (+)-Menthone => H2O + NADP + (4S,7R)-7-isopropyl-4-methyloxepan-2-one (rxn25572)
3'-deoxyATP (cpd22563): formula C10H12N5O12P3, charge -4, mass 491.0; SMILES Nc1ncnc2c1ncn2[C@@H]1O[C@H](COP(=O)([O-])OP(=O)([O-])OP(=O)([O-])[O-])C[C@H]1O; InChIKey NLIHPCYXRYQPSD-BAJZRUMYSA-J; synonyms 3'-deoxyadenosine 5'-triphosphate; cordycepin-5'-triphosphate; MetaCyc CPD-10118
2'-amino-2'-deoxyATP (cpd22564): formula C10H14N6O12P3, charge -3, mass 506.0; SMILES Nc1ncnc2c1ncn2[C@@H]1O[C@H](COP(=O)([O-])OP(=O)([O-])OP(=O)([O-])[O-])[C@@H](O)[C@H]1[NH3+]; InChIKey BPRNAIIYYOQQKN-QYYRPYCUSA-K; MetaCyc CPD-10120
3'-amino-3'-dTTP (cpd22565): formula C10H15N3O13P3, charge -3, mass 481.0; SMILES Cc1cn([C@H]2C[C@H]([NH3+])[C@@H](COP(=O)([O-])OP(=O)([O-])OP(=O)([O-])[O-])O2)c(=O)[nH]c1=O; InChIKey FGYGYHFEBIMMKO-XLPZGREQSA-K; synonyms 3'-amino-3'-deoxyTTP; MetaCyc CPD-10121
PAN-5'-P (cpd22566): formula C12H20N6O6P, charge -1, mass 376.0; SMILES CN(C)C1N=CNc2c1ncn2[C@@H]1O[C@H](COP(=O)([O-])[O-])[C@@H]([NH3+])[C@H]1O; InChIKey INXXRNBDPBDNHK-QWZOQRNMSA-M; synonyms puromycin aminonucleoside 5'-monophosphate; MetaCyc CPD-10127
puromycin aminonucleoside (cpd22567): formula C12H21N6O3, charge 1, mass 296.0; SMILES CN(C)C1N=CNc2c1ncn2[C@@H]1O[C@H](CO)[C@@H]([NH3+])[C@H]1O; InChIKey DSSTVWUKGOEEFW-QWZOQRNMSA-O; MetaCyc CPD-10128
A 201A (cpd22568): formula C37H50N6O14, charge 0, mass 802.0; SMILES CO/C(COC1OC(C)C(OC)C(OC)C1O)=C1\OC(Oc2ccc(/C=C(\C)C(=O)NC3C(CO)OC(n4cnc5c(N(C)C)ncnc54)C3O)cc2)C(O)C1O; InChIKey HELPZWNRUYNCJQ-QWJSOBSRSA-N; synonyms antibiotic A 201A; MetaCyc CPD-10130
chryscandin (cpd22569): formula C20H23N7O6, charge 0, mass 457.0; SMILES COc1ccc(C[C@H]([NH3+])C(=O)N[C@H]2[C@@H](O)[C@H](n3cnc4c(N)ncnc43)O[C@@H]2C(=O)[O-])cc1; InChIKey TXYMIIPGRTXESZ-JDZCFQESSA-N; MetaCyc CPD-10131
formamidine disulfide (cpd22576): formula C2H8N4S2, charge 2, mass 150.0; SMILES NC(=[NH2+])SSC(N)=[NH2+]; InChIKey GJLUFTKZCBBYMV-UHFFFAOYSA-P; MetaCyc CPD-10146
guanidinodeoxy-scyllo-inositol (cpd22577): formula C7H16N3O5, charge 1, mass 221.0; SMILES NC(=[NH2+])NC1[C@H](O)C(O)C(O)C(O)[C@@H]1O; InChIKey LXQDZCCPYLOHOJ-OAVICHNKSA-O; MetaCyc CPD-10149
hydroxyguanidine (cpd22578): formula CH6N3O, charge 1, mass 75.0; SMILES NC(N)=[NH+]O; InChIKey WFBHRSAKANVBKH-UHFFFAOYSA-O; MetaCyc CPD-10150
4-deoxystreptamine (cpd22579): formula C6H16N2O3, charge 2, mass 162.0; SMILES [NH3+]C1CC(O)C(O)C([NH3+])C1O; InChIKey FEKVBGUMJMUMFQ-UHFFFAOYSA-P; MetaCyc CPD-10152
p-nitrophenyl sulfate (cpd22596): formula C6H4NO6S, charge -1, mass 219.0; SMILES O=[N+]([O-])c1ccc(OS(=O)(=O)[O-])cc1; InChIKey JBGHTSSFSSUKLR-UHFFFAOYSA-M; synonyms 4-nitrophenyl sulfate; MetaCyc CPD-10183; ChEBI 140994; reaction: 3-phosphoadenylylsulfate + PNP <=> Adenosine 3-5-bisphosphate + H+ + p-nitrophenyl sulfate (rxn56110)
acetamide, N-(5-aminopentyl)- (cpd22597): formula C7H17N2O, charge 1, mass 144.0; SMILES CC(=O)NCCCCC[NH3+]; InChIKey RMOIHHAKNOFHOE-UHFFFAOYSA-O; synonyms N-acetylcadaverine; acetylcadaverine; monoacetylcadaverine; MetaCyc CPD-10194; ChEBI 134408; reaction: H2O + acetamide, N-(5-aminopentyl)- <=> Acetate + Cadaverine (rxn53217)
2-ethyl-4-hydroxy-2-methyl-3(2H)-furanone (cpd22599): formula C7H9O3, charge -1, mass 141.0; SMILES CCc1oc(C)c(O)c1[O-]; InChIKey NLISWHFZYUDSMH-UHFFFAOYSA-M; synonyms 2-ethyl-4-hydroxy-5-methyl-3(2H)-furanone; 4-Hydroxy-2-ethyl-5-methyl-3(2H)-furanone; 5-ethyl-4-hydroxy-5-methyl-3(2H)-furanone; EHMF; HEMF; homofuraneol; MetaCyc CPD-10201; ChEBI 137995; reaction: NADPH + (2E)-2-ethylidene-4-hydroxy-5-methyl-3(2H)-furanone <=> NADP + 2-ethyl-4-hydroxy-2-methyl-3(2H)-furanone (rxn25669)
2-butyl-4-hydroxy-5-methyl-3(2H)-furanone (cpd22603): formula C9H13O3, charge -1, mass 169.0; SMILES CCCCc1oc(C)c(O)c1[O-]; InChIKey ALGALMZZENWHGQ-UHFFFAOYSA-M; synonyms BHMF; MetaCyc CPD-10209; reaction: NADPH + (2E)-2-butylidene-4-hydroxy-5-methyl-3(2H)-furanone <=> NADP + 2-butyl-4-hydroxy-5-methyl-3(2H)-furanone (rxn25670)
4-hydroxy-5-methyl-2-propyl-3(2H)-furanone (cpd22605): formula C8H11O3, charge -1, mass 155.0; SMILES CCCc1oc(C)c(O)c1[O-]; InChIKey MMUKWXQKHZNUCX-UHFFFAOYSA-M; synonyms HMPF; MetaCyc CPD-10210; reaction: NADPH + (2E)-4-hydroxy-5-methyl-2-propylidene-3(2H)-furanone <=> NADP + 4-hydroxy-5-methyl-2-propyl-3(2H)-furanone (rxn25672)
methoxyfuraneol (keto form) (cpd22607): formula C7H10O3, charge 0, mass 142.0; SMILES COc1c(C)oc(C)c1O; InChIKey DFXVSSDSXIHULO-UHFFFAOYSA-N; synonyms 2,5-dimethyl-4-methoxy-3(2H)-furanone; CPD-10213; mesifurane; MetaCyc CPD-10213; reaction: methoxyfuraneol (keto form) <=> methoxyfuraneol (enol form) (rxn25675)
CPD-10301 (cpd22632): formula C10H19N5O5, charge 0, mass 289.0; SMILES NC(=[NH2+])NCCCC(NC(=O)CC([NH3+])C(=O)[O-])C(=O)[O-]; InChIKey QCGCETFHYOEVAI-UHFFFAOYSA-N; MetaCyc CPD-10301; reaction: CPD-10301 => H2O (rxn18058)
1,3-dicyclohexylcarbodiimide (cpd22635): formula C13H22N2, charge 0, mass 206.0; SMILES C(=NC1CCCCC1)=NC1CCCCC1; InChIKey QOSSAOTZNIDXMA-UHFFFAOYSA-N; synonyms N,N'-dicyclohexylcarbodiimide; DCCD; carbodicyclohexylimide; carbodiimide, dicyclohexyl-; dicyclohexylcarbodiimide; MetaCyc CPD-10322
chlorophyll a' (cpd22638): formula C55H74MgN4O5, charge 0, mass 870.0; SMILES C=CC1:C(C):C2:C:C3:[N]4->[Mg]56[N]:2:C:1:C:C1:C(C):C(CC):C(:C:C2:C(C):C7:C(:C(:C:4[C@@H](CCC(=O)OC/C=C(\C)CCC[C@H](C)CCC[C@H](C)CCCC(C)C)[C@@H]3C)C(C(=O)OC)C7O):[N]:25):[N]:1~6; MetaCyc CPD-10334
chlorophyll d (cpd22639): formula C54H70MgN4O6, charge 0, mass 872.0; SMILES CCC1=C(C)C2=Cc3c(C=O)c(C)c4[n]3[Mg]35<-[N]2=C1C=c1c(C)c2c([n]13)=C(C1=[N]->5C(=C4)[C@@H](C)[C@@H]1CCC(=O)OC/C=C(\C)CCC[C@H](C)CCC[C@H](C)CCCC(C)C)C(C(=O)OC)C2=O; MetaCyc CPD-10335
chlorophyll c1 (cpd22640): formula C35H29MgN4O5, charge -1, mass 587.0; SMILES C=Cc1c(C)c2[n]3c1C=C1C(C)=C(CC)C4=[N]1~[Mg]31<-[nH]3c(c(/C=C/C(=O)[O-])c(=C)/c3=C/2)C2=c3c(c(C)c([n]31)=C4)C(=O)C2C(=O)OC; MetaCyc CPD-10336; reaction: chlorophyll c1 + 2 Oxidized-ferredoxins <=> 2 H+ + chlorophyll c2 + 2 Reduced-ferredoxins (rxn42228)
2,5-cyclohexadiene-1,4-dione, 2,5-dibromo-3-methyl-6-(1-methylethyl)- (cpd22642): formula C10H10Br2O2, charge 0, mass 322.0; SMILES C=C(C)c1c(O)c(Br)c(C)c(O)c1Br; InChIKey VBECGTOARBMIBZ-UHFFFAOYSA-N; synonyms 2,5-dibromo-3-isopropyl-6-methylbenzo-1,4-quinone; 2,5-dibromo-3-isopropyl-6-methylbenzoquinone; 2,5-dibromo-3-methyl-6-isopropyl-p-benzoquinone; 2,5-dibromo-6-isopropyl-3-methyl-1,4-benzoquinone; dibromothymoquinone; MetaCyc CPD-10338
2,3,5,6-tetramethyl-p-benzoquinone (cpd22644): formula C10H12O2, charge 0, mass 164.0; SMILES C=c1c(C)c(O)c(=C)c(C)c1O; InChIKey SHMSPNQSODDPLJ-UHFFFAOYSA-N; synonyms 2,3,5,6-tetramethylbenzoquinone; duroquinone; p-benzoquinone, 2,3,5,6-tetramethyl-; p-benzoquinone, tetramethyl-; tetramethyl-1,4-benzoquinone; tetramethyl-p-benzoquinone; tetramethyl-p-quinone; tetramethylquinone; MetaCyc CPD-10343
isovitexin 2''-O-rhamnoside (cpd22645): formula C27H28O14, charge -2, mass 578.0; SMILES C[C@@H]1O[C@H](O[C@@H]2[C@@H](O)[C@H](O)[C@@H](CO)O[C@H]2c2c([O-])cc3oc(-c4ccc(O)cc4)cc(=O)c3c2[O-])[C@H](O)[C@H](O)[C@H]1O; InChIKey BGPMMCPSTAYIEL-JWUFSHJESA-L; MetaCyc CPD-10345; reaction: Isovitexin + UDP-L-rhamnose => UDP + 3 H+ + isovitexin 2''-O-rhamnoside (rxn25785)
isovitexin-7-O-beta-D-glucopyrano-2''O-rhamnoside (cpd22646): formula C33H39O19, charge -1, mass 740.0; SMILES C[C@@H]1O[C@H](O[C@@H]2[C@@H](O)[C@H](O)[C@@H](CO)O[C@H]2c2c(O[C@@H]3O[C@H](CO)[C@@H](O)[C@H](O)[C@H]3O)cc3oc(-c4ccc(O)cc4)cc(=O)c3c2[O-])[C@H](O)[C@H](O)[C@H]1O; InChIKey VSBVKAXEWZFVPV-DNACGYFNSA-M; synonyms isovitexin-7-O-glucosyl-2''O-rhamnoside; MetaCyc CPD-10348; reaction: UDP-L-rhamnose + Saponarin <=> UDP + H+ + isovitexin-7-O-beta-D-glucopyrano-2''O-rhamnoside (rxn25784)
methylacetoin (cpd22648): formula C5H10O2, charge 0, mass 102.0; SMILES CC(=O)C(C)(C)O; InChIKey BNDRWEVUODOUDW-UHFFFAOYSA-N; MetaCyc CPD-10354; reaction: NAD + 2-methyl-butan-2,3-diol <=> NADH + H+ + methylacetoin (rxn43473)
capsiconiate (cpd22649): formula C20H28O4, charge 0, mass 332.0; SMILES COc1cc(/C=C/COC(=O)CCCC/C=C/C(C)C)ccc1O; InChIKey ZEWSMOFWZCBFSU-OAMUUVBCSA-N; MetaCyc CPD-10356; reaction: H2O + capsiconiate => H+ + Coniferol + 8-Methyl-6-nonenoic acid (rxn25787)
m-nitrobenzenesulfonate (cpd22677): formula C6H4NO5S, charge -1, mass 203.0; SMILES O=[N+]([O-])c1cccc(S(=O)(=O)[O-])c1; InChIKey ONMOULMPIIOVTQ-UHFFFAOYSA-M; MetaCyc CPD-10423
1,3-benzenedisulfonate (cpd22678): formula C6H4O6S2, charge -2, mass 238.0; SMILES O=S(=O)([O-])c1cccc(S(=O)(=O)[O-])c1; InChIKey WRUAHXANJKHFIL-UHFFFAOYSA-L; synonyms benzene-1,3-disulfonate; m-benzenedisulfonate; m-benzenedisulfonic acid; MetaCyc CPD-10428
2-(4-sulfophenyl)butyrate (cpd22679): formula C10H10O5S, charge -2, mass 244.0; SMILES CCC(C(=O)[O-])c1ccc(S(=O)(=O)[O-])cc1; InChIKey UBOLIQIJRBLRGQ-UHFFFAOYSA-L; synonyms 2-(4-sulfophenyl)butanoate; MetaCyc CPD-10430
EDS (cpd22680): formula C2H4O6S2, charge -2, mass 190.0; SMILES O=S(=O)([O-])CCS(=O)(=O)[O-]; InChIKey AFAXGSQYZLGZPG-UHFFFAOYSA-L; synonyms ethane-1,2-disulfonate; ethanedisulfonate; MetaCyc CPD-10431; reaction: NADH + O2 + H+ + EDS => H2O + NAD + Sulfite + Sulfoacetaldehyde (rxn25794)